RHEA:71823: 3,3'-diiodo-L-thyronine(out) = 3,3'-diiodo-L-thyronine(in)

Participants:
- 3,3'-diiodo-L-thyronine [3,3'-diiodo-L-thyronine zwitterion] (outside): CHEBI:176514; formula C15H13I2NO4, charge 0; SMILES [NH3+][C@@H](Cc1ccc(Oc2ccc(O)c(I)c2)c(I)c1)C(=O)[O-]
- 3,3'-diiodo-L-thyronine [3,3'-diiodo-L-thyronine zwitterion] (inside): CHEBI:176514; formula C15H13I2NO4, charge 0; SMILES [NH3+][C@@H](Cc1ccc(Oc2ccc(O)c(I)c2)c(I)c1)C(=O)[O-]
Reaction SMILES (left to right): [NH3+][C@@H](CC1=CC=C(OC2=CC(I)=C(O)C=C2)C(I)=C1)C(=O)[O-]>>[NH3+][C@@H](CC1=CC=C(OC2=CC(I)=C(O)C=C2)C(I)=C1)C(=O)[O-]
Status: approved, transport across a membrane, chemically balanced.

Enzymes curated in Swiss-Prot (16 proteins, 8 organisms):
- Danio rerio (Zebrafish) (Brachydanio rerio): slc16a2, Monocarboxylate transporter 8 (G8XYX6; experimental; PMID:31436139)
- Homo sapiens (Human): SLC43A1, Large neutral amino acids transporter small subunit 3 (O75387; experimental; PMID:26305885); SLC16A2, Monocarboxylate transporter 8 (P36021; experimental; PMID:16887882, PMID:20628049, PMID:31436139); SLC43A2, Large neutral amino acids transporter small subunit 4 (Q8N370; experimental; PMID:26305885); SLC7A8, Large neutral amino acids transporter small subunit 2 (Q9UHI5; experimental; PMID:26305885)
- Mus musculus (Mouse): Slc16a2, Monocarboxylate transporter 8 (O70324; experimental; PMID:31436139); Slc43a1, Large neutral amino acids transporter small subunit 3 (Q8BSM7; by similarity); Slc43a2, Large neutral amino acids transporter small subunit 4 (Q8CGA3; by similarity); Slc7a8, Large neutral amino acids transporter small subunit 2 (Q9QXW9; experimental; PMID:26601072, PMID:28108384)
- Rattus norvegicus (Rat): SLC16A2, Monocarboxylate transporter 8 (Q8K1P8; experimental; PMID:12871948); Slc7a8, Large neutral amino acids transporter small subunit 2 (Q9WVR6; physiological direction left-to-right; by similarity)
- Bos taurus (Bovine): SLC43A2, Large neutral amino acids transporter small subunit 4 (Q0VCM6; by similarity)
- Oryctolagus cuniculus (Rabbit): SLC7A8, Large neutral amino acids transporter small subunit 2 (Q9N1Q4; by similarity)
- Pongo abelii (Sumatran orangutan) (Pongo pygmaeus abelii): SLC7A8, Large neutral amino acids transporter small subunit 2 (Q5RAE3; by similarity); SLC43A2, Large neutral amino acids transporter small subunit 4 (Q5RF58; by similarity)
- Xenopus tropicalis (Western clawed frog) (Silurana tropicalis): slc43a2, Large neutral amino acids transporter small subunit 4 (A4IHK6; by similarity)

Literature: PMID:20628049, PMID:12871948, PMID:31436139
